# CHRM4-NGF complex

Organism: Homo sapiens
Source: CORUM
Cell line: ADT-treated LNCaP and C4-2 cells
Purification: coimmunoprecipitation
Reference: PMID 33398073

Nerve growth factor (NGF) regulates neuroendocrine prostate cancer (NEPC) differentiation by physically interacting with a G-protein-coupled receptor, cholinergic receptor muscarinic 4 (CHRM4), after androgen-deprivation therapy (ADT). The study demonstrated that inhibition of AR signaling decreases activation of the NGF-CHRM4 axis, which is associated with neuroendocrine differentiation of prostate cancer, suggesting that hormonal therapy designed to suppress AR functions may predispose prostate cancer to NEPC development (PMID: 33398073).

Subunits (2):
- CHRM4 (cholinergic receptor muscarinic 4): Muscarinic acetylcholine receptor M4
- NGF (nerve growth factor): Beta-nerve growth factor

Functions: G protein-coupled receptor signaling pathway; G protein-coupled acetylcholine receptor signaling pathway
Disease: Prostate cancer is often heterogeneous and shows different sensitivities to androgen-deprivation therapy (ADT) based on tumor grades (or Gleason patterns). Most prostate cancer patients who undergo ADT develop drug-resistant disease called castration-resistant prostate cancer (CRPC). With prolonged ADT, some prostate tumors transform into carcinomas with neuroendocrine differentiation termed neuroendocrine prostate cancer (NEPC) or small-cell neuroendocrine prostate cancer (SCNC), which demonstrates a loss of AR signaling and aggressive androgen-independent phenotypes (PMID: 33398073).
